MNXR118856: methylglyoxal reductase (NADPH)

Reaction: (2S,5S)-hexanediol + 2 NADP(+) = 2 H(+) + 2 NADPH + 2,5-hexanedione
Mass and charge balanced.
EC numbers: 1.1.1.283 (methylglyoxal reductase (NADPH))

The same reaction in each source database:
- MetaCyc RXN-14686: (2S,5S)-hexanediol + 2 NADP+ <= 2,5-hexanedione + 2 NADPH + 2 H+
- Rhea 81719: 2,5-hexanedione + 2 NADPH + 2 H(+) = (2S,5S)-hexanediol + 2 NADP(+)
- ModelSEED rxn44090: 2 NADP + (2S,5S)-hexane-2,5-diol = 2 NADPH + 2 H+ + 2,5-hexanedione
